MNXR133320: haloalkane dehalogenase

Reaction: 1,3-dichloropropane (MNXM165425) + H2O (WATER) = compound 0040745 (MNXM166149) + H(+) (MNXM1) + chloride (MNXM735978)
Mass and charge balanced.
EC numbers: 3.8.1.5 (haloalkane dehalogenase)

The same reaction in each source database:
- SABIO-RK 7249: H2O + 1,3-Dichloropropane = Cl- + 3-Chloropropanol
